MNXR135124: beta-D-glucosaminide glucosaminohydrolase

Reaction: beta-D-glucosamine = H2O
Not balanced or not checked.
EC numbers: 2.7.1.59 (N-acetylglucosamine kinase); 3.2.1.14 (chitinase); 3.2.1.165 (exo-1,4-beta-D-glucosaminidase); 4.1.3.3 (N-acetylneuraminate lyase); 4.2.1.66 (cyanide hydratase); 5.1.3.8 (N-acylglucosamine 2-epimerase)

The same reaction in each source database:
- ModelSEED rxn06063 (beta-D-glucosaminide glucosaminohydrolase; ATP:N-acetyl-D-glucosamine 6-phosphotransferase; Formamide hydro-lyase; N-Acetylneuraminate lyase; N-Acetylneuraminate pyruvate-lyase; N-Acetylneuraminate pyruvate-lyase (N-acetyl-D-mannosamine-forming); N-acetyl-D-glucosamine 2-epimerase; N-acetylglucosamine kinase; R01966; [1,4-(N-Acetyl-beta-D-glucosaminyl)]n glycanohydrolase; cyanide hydratase; formamide dehydratase; formamide hydro-lyase; formamide hydro-lyase (cyanide-forming)): GLUM = H2O
- ModelSEED rxn15289 (beta-D-glucosaminide glucosaminohydrolase; R01966): beta-D-Glucosamine = H2O
- ModelSEED rxn48176: H2O = GLUCOSAMINE
